Large1 mouse PMID:29915039
GO-CAM causal activity model. Organism: Mus musculus.
Gene products: Gria1, Gria2, Gria4, Large1

Activities:
1. activity of Large1 [PMID 29915039]
   occurs in: Golgi apparatus [PMID 29915039]
   is causally upstream of or within intracellular protein transport [PMID 29915039]

2. activity of Large1 [PMID 29915039]
   occurs in: Golgi apparatus [PMID 29915039]
   is causally upstream of or within protein targeting to membrane [PMID 29915039]

3. activity of Large1 [PMID 29915039]
   is causally upstream of or within long-term synaptic potentiation [PMID 29915039]

4. activity of Large1 [PMID 29915039]
   is causally upstream of or within behavioral fear response [PMID 29915039]

5. activity of Large1 [PMID 29915039]
   is causally upstream of or within memory [PMID 29915039]

6. activity of Large1 [PMID 29915039]
   is causally upstream of or within protein localization to plasma membrane [PMID 29915039]

7. protein binding, enabled by Large1 [PMID 29915039]

8. protein binding, enabled by Gria1 [PMID 29915039]

9. protein binding, enabled by Gria2 [PMID 29915039]

10. protein binding, enabled by Gria4 [PMID 29915039]
Other statements:
- Golgi apparatus
- Large1
- intracellular protein transport
- molecular_function
- protein targeting to membrane